MNXR139050: D-gluconate hydro-lyase (2-dehydro-3-deoxy-D-gluconate-forming)

Reaction: D-gluconate = 2-dehydro-3-deoxy-D-gluconate + H2O
Mass and charge balanced.
Compounds:
- D-gluconate (MNXM341; chebi:18391), C6H11O7, charge -1, SMILES O=C([O-])[C@H](O)[C@@H](O)[C@H](O)[C@H](O)CO
- 2-dehydro-3-deoxy-D-gluconate (MNXM440; chebi:57990), C6H9O6, charge -1, SMILES O=C([O-])C(=O)C[C@H](O)[C@H](O)CO
- H2O (WATER; mnx:WATER), H2O, charge 0, SMILES [H]O[H]
EC numbers: 4.2.1.140 (gluconate/galactonate dehydratase); 4.2.1.39 (gluconate dehydratase); 4.2.1.82 (xylonate dehydratase)

The same reaction in each source database:
- KEGG R01538 (D-gluconate hydro-lyase (2-dehydro-3-deoxy-D-gluconate-forming)): D-Gluconic acid <=> 2-Dehydro-3-deoxy-D-gluconate + H2O
- MetaCyc GLUCONATE-DEHYDRATASE-RXN: D-gluconate => H2O + 2-dehydro-3-deoxy-D-gluconate
- Rhea 21612: D-gluconate = 2-dehydro-3-deoxy-D-gluconate + H2O
- SABIO-RK 1703: D-Gluconate = H2O + 2-Dehydro-3-deoxy-D-gluconate
- ModelSEED rxn01121 (D-gluconate hydro-lyase (2-dehydro-3-deoxy-D-gluconate-forming); D-gluconate dehydratase; D-gluconate hydro-lyase; R01538; gluconate dehydratase): GLCN = H2O + 2-keto-3-deoxygluconate
- VMH GLCND: D-gluconate => Water + 2-Dehydro-3-deoxy-D-gluconate
